# Human anti-tetanus immunoglobulin
KEGG drug D08801
Also called: Tetagam P (TN)

## Efficacy
* Prophylactic (tetanus)

## Classification
* Anatomical Therapeutic Chemical (ATC) classification > J ANTIINFECTIVES FOR SYSTEMIC USE > J06 IMMUNE SERA AND IMMUNOGLOBULINS > J06B IMMUNOGLOBULINS > J06BB Specific immunoglobulins > J06BB02 Tetanus immunoglobulin
* Therapeutic category of drugs in Japan > 6  Agents against pathologic organisms and parasites > 63  Biological preparations > 634  Human blood preparations > 6343  Plasma preparations

## Comment
* Therapeutic category: 6343
* ATC code: J06BB02
* Chemical structure group: DG00670
* Product (DG00670): D08782<JP> D08791<JP> D08801<JP>

## Cross-references
* PubChem: 96025484
